Pentose phosphate pathway in Shewanella loihica (strain ATCC BAA-1088 / PV-4)

Class: Carbohydrate degradation

Sub-pathway: D-ribose 5-phosphate from D-ribulose 5-phosphate (non-oxidative stage)
Step 1 of 1: Ribose-5-phosphate isomerase A, gene rpiA (Shew_0825), UniProt A3QB49, EC 5.3.1.6
  aldehydo-D-ribose 5-phosphate = D-ribulose 5-phosphate [RHEA:14657]
  Function: Catalyzes the reversible conversion of ribose-5-phosphate to ribulose 5-phosphate.
  Evidence for the pathway: by sequence model

Sub-pathway: D-glyceraldehyde 3-phosphate and beta-D-fructose 6-phosphate from D-ribose 5-phosphate and D-xylulose 5-phosphate (non-oxidative stage)
Step 2 of 3: Transaldolase, gene tal (Shew_1089), UniProt A3QBW2, EC 2.2.1.2
  D-sedoheptulose 7-phosphate + D-glyceraldehyde 3-phosphate = D-erythrose 4-phosphate + beta-D-fructose 6-phosphate [RHEA:17053]
  Location: Cytoplasm
  Function: Transaldolase involved in the non-oxidative phase in the pentose phosphate pathway. Catalyzes the reversible conversion of sedoheptulose-7-phosphate and D-glyceraldehyde 3-phosphate into erythrose-4-phosphate and beta-D-fructose 6-phosphate. Transaldolase is important for the balance of metabolites in the pentose-phosphate pathway.
  Evidence for the pathway: by sequence model
